Text mining of the figure suggests these Homo sapiens genes: DEPTOR, EIF2A, ATF4, SESN2, IRF3, TBK1, ATF6

Caption: Mutant proteasomes from CANDLE/PRAAS subjects have a potential pro-inflammatory potential due to the negative impact they exert on mTORC1. The decreased degradation capacity of cells carrying CANDLE/PRAAS proteasomes results in amino acid deficiency which causes engagement of the integrative stress response (ISR). In this pathway, the GCN2 kinase intersects with the UPR by phosphorylating eIF2α, thus promoting the upregulation of ATF4 and the subsequent transcription of various inhibitors of the mTORC1 complex including REDD1, TRIB83, SESN2 and 4E-BP1, as indicated. In addition, the drop in intracellular levels of free amino acids is directly sensed by mTORC1, resulting in its downregulation. Decreased mTORC1 activity is accompanied by excessive mitophagy and a potential metabolic shift from oxidative phosphorylations to anaerobic glycolysis. This results in the fragmentation of the tricarboxylic (TCA) cycle and parallel accumulation of pro-inflammatory metabolites as citrate and succinate. Besides, the suppression of mTORC1 signaling leads to cholesterol deficiency which has been shown to act as a danger signal initiating a type I IFN response following sensing by STING1.
Paper: Contribution of the Unfolded Protein Response (UPR) to the Pathogenesis of Proteasome-Associated Autoinflammatory Syndromes (PRAAS). Frédéric Ebstein, et al. Front Immunol. 2019;10:2756. PMC6890838, Figure 3
Pathway figure: Mutant proteasomes from CANDLE/PRAAS subjects have a potential pro-inflammatory potential due to the negative impact they exert on mTORC1
